MNXR177937: 19-hydroxyandrostendione 19-dehydrogenase

Reaction: Reduced-Flavoproteins + O2 + 19-hydroxyandrost-4-ene-3,17-dione = Oxidized-Flavoproteins + 19-oxo-androst-4-ene-3,17-dione + 2 H2O
Not balanced or not checked.
Compounds:
- Reduced-Flavoproteins (MNXM728243; seedM:cpd28070), C12H11N4O2*, charge 0, SMILES [*]N1C2=CC(C)=C(C)C=C2NC2C(=O)NC(=O)N=C21
- O2 (MNXM735438; chebi:15379), O2, charge 0, SMILES O=O
- 19-hydroxyandrost-4-ene-3,17-dione (MNXM90384; chebi:27576), C19H26O3, charge 0, SMILES C[C@]12CC[C@H]3[C@@H](CCC4=CC(=O)CC[C@@]43CO)[C@@H]1CCC2=O
- Oxidized-Flavoproteins (MNXM729102; seedM:cpd27744), C12H9N4O2*, charge 0, SMILES [*]N1C2=CC(C)=C(C)C=C2N=C2C(=O)NC(=O)N=C21
- 19-oxo-androst-4-ene-3,17-dione (MNXM733932; chebi:799), C19H24O3, charge 0, SMILES C[C@]12CC[C@H]3[C@@H](CCC4=CC(=O)CC[C@@]43C=O)[C@@H]1CCC2=O
- H2O (WATER; mnx:WATER), H2O, charge 0, SMILES [H]O[H]
EC numbers: 1.14.14.1 (unspecific monooxygenase)

The same reaction in each source database:
- ModelSEED rxn26975 (19-hydroxyandrostendione 19-dehydrogenase; RXN66-345.c): O2 + 19-Hydroxyandrostenedione + Reduced-Flavoproteins = 2 H2O + H+ + 19-Oxoandrostendione + Oxidized-Flavoproteins
- ModelSEED rxn37825 (19-hydroxyandrostendione 19-dehydrogenase; RXN66-345.r): O2 + 19-Hydroxyandrostenedione + Reduced-Flavoproteins = 2 H2O + H+ + 19-Oxoandrostendione + Oxidized-Flavoproteins
